Reaction: N-acetyl-alpha-D-galactosamine 1-phosphate + H(+) + ADP = N-acetyl-D-galactosamine + ATP
Mass and charge balanced.
Compounds:
- N-acetyl-alpha-D-galactosamine 1-phosphate (MNXM1105799; chebi:61970), C8H14NO9P, charge -2, SMILES CC(=O)N[C@H]1[C@@H](OP(=O)([O-])[O-])O[C@H](CO)[C@H](O)[C@@H]1O
- H(+) (MNXM1; mnx:PROTON), H, charge 1, SMILES [H+]
- ADP (MNXM40333; chebi:456216), C10H12N5O10P2, charge -3, SMILES NC1=NC=NC2=C1N=CN2[C@@H]1O[C@H](COP(=O)([O-])OP(=O)([O-])[O-])[C@@H](O)[C@H]1O
- N-acetyl-D-galactosamine (MNXM1105933; chebi:28037), C8H15NO6, charge 0, SMILES CC(=O)N[C@H]1C(O)O[C@H](CO)[C@H](O)[C@@H]1O
- ATP (MNXM3; chebi:30616), C10H12N5O13P3, charge -4, SMILES NC1=NC=NC2=C1N=CN2[C@@H]1O[C@H](COP(=O)([O-])OP(=O)([O-])OP(=O)([O-])[O-])[C@@H](O)[C@H]1O

The same reaction in each source database:
- BiGG: ADP C10H12N5O10P2 + H+ + N-Acetyl-D-galactosamine 1-phosphate = ATP C10H12N5O13P3 + N-Acetyl-D-galactosamine
- KEGG: N-Acetyl-D-galactosamine + ATP <=> N-Acetyl-alpha-D-galactosamine 1-phosphate + ADP
- MetaCyc: ATP + N-acetyl-D-galactosamine => N-acetyl-alpha-D-galactosamine 1-phosphate + ADP + H+
- ModelSEED: ATP + N-acetyl-D-galactosamine = ADP + H+ + N-Acetyl-D-galactosamine 1-phosphate
- VMH: ATP + N-acetyl-D-galactosamine => h + ADP + N-Acetyl-D-galactosamine 1-phosphate

Names: N-acetylgalactosamine kinase; ATP:N-acetyl-D-galactosamine 1-phosphotransferase; N-acetylhexosamine 1-kinase
EC numbers: 2.7.1.157 (N-acetylgalactosamine kinase); 2.7.1.162 (N-acetylhexosamine 1-kinase)
Source identifiers: BiGG ACGALK, KEGG R08967, MetaCyc 2.7.1.157-RXN, ModelSEED rxn46837, VMH ACGALK
MetaNetX MNXR192578
